myostatin

Ligands:
1. Approved drug: apitegromab (antibody, binding; pKd 9.0; human)
2. Approved drug: luspatercept (fusion protein, binding; pKd 9.7; human; PMID 24658078)
3. Approved drug: sotatercept (fusion protein, binding; human; PMID 37026714)
4. domagrozumab (antibody, binding, selective; pKd 11.6; human)
5. trevogrumab (antibody, binding, selective; pKd 10.6; human; PMID 26457176)